Text mining of the figure suggests these Homo sapiens genes: PHGDH

Caption: All abbreviations are taken from the iAF1260 metabolic reconstruction of E. coli. Here reactions in blue indicate suppressions that restore consistency to the respective GNG mutant. Alternative suppressions are indicated by using the word ‘or’ above their names.
Paper: GrowMatch: An Automated Method for Reconciling In Silico/In Vivo Growth Predictions. Vinay Satish Kumar, et al. PLoS Comput Biol. 2009 Mar;5(3):e1000308. PMC2645679, F7
Pathway figure: GrowMatch: An Automated Method for Reconciling In Silico/In Vivo Growth Predictions
